Curated chemical-gene interactions, Comparative Toxicogenomics Database
Organism: Homo sapiens

The compound results in decreased activity of protein:
- MPO (PMID 7772042)

Interactions in context:
- the compound inhibits the reaction [MPO protein results in increased oxidation of 3,3',5,5'-tetramethylbenzidine] (PMID 7772042)

Compound: 3-nitrobenzhydrazide (MeSH C008628)
